A lipid-related gene of Caenorhabditis elegans (LIPID MAPS Proteome Database).

EC Number: 2.4.1.134
Catalytic Activity: UDP-alpha-D-galactose + 4-beta-D-galactosyl-O- beta-D-xylosyl-[protein] = UDP + 3-beta-D-galactosyl-4-beta-D- galactosyl-O-beta-D-xylosyl-[protein]. {ECO:0000269 PubMed:12584198}.
Cofactor: Name=Mn(2+); Xref=ChEBI:CHEBI:29035; Evidence={ECO:0000250};
Disruption Phenotype: Worms are infertile because of the failure of the progeny of homozygous mutants to initiate cytokinesis and because of the failure to form an extracellular space between the egg and the eggshell. {ECO:0000269 PubMed:12584198}.
Function: Beta-1,3-galactosyltransferase that transfers galactose from UDP-galactose to substrates with a terminal beta-linked galactose residue. Required for vulval morphogenesis and zygotic cytokinesis, suggesting that glycosaminoglycans play a central role in vulval morphogenesis. {ECO:0000269 PubMed:12584198}.
Pathway: Glycan metabolism; chondroitin sulfate biosynthesis.
Pathway: Glycan metabolism; heparan sulfate biosynthesis.
Similarity: Belongs to the glycosyltransferase 31 family. {ECO:0000305}.
Subcellular Location: Golgi apparatus membrane {ECO:0000250}; Single-pass type II membrane protein {ECO:0000250}.
KEGG pathways: Glycosaminoglycan biosynthesis - chondroitin sulfate / dermatan sulfate; Glycosaminoglycan biosynthesis - heparan sulfate / heparin
Reactome pathways: A tetrasaccharide linker sequence is required for GAG synthesis
GO function: galactosylxylosylprotein 3-beta-galactosyltransferase activity (IDA)
GO process: chondroitin sulfate biosynthetic process (IEA); embryo development ending in birth or egg hatching (IMP); glycosaminoglycan biosynthetic process (IDA); heparan sulfate proteoglycan biosynthetic process (IEA); morphogenesis of an epithelium (IMP); oviposition (IMP); protein glycosylation (IEA); reproduction (IMP); vulval development (IMP)
GO component: Golgi apparatus (IDA); integral component of membrane (IEA)
Domains: Glycosyl transferase, family 31

Name of this entry: sqv-2, Protein SQV-2 (Caenorhabditis elegans).